MNXR117756: DIBOA-glucoside 4-O-methyltransferase

Reaction: S-adenosyl-L-homocysteine + 4-O-methyl-DIBOA-glucoside + H(+) = S-adenosyl-L-methionine + DIBOA beta-D-glucoside
Mass and charge balanced.
EC numbers: 2.1.1; 2.1.1.-

The same reaction in each source database:
- MetaCyc RXN-12795: S-adenosyl-L-methionine + DIBOA-beta-D-glucoside => H+ + 4-O-methyl-DIBOA-glucoside + S-adenosyl-L-homocysteine
- ModelSEED rxn23188 (DIBOA-glucoside 4-O-methyltransferase; RXN-12795.c): S-Adenosyl-L-methionine + (2R)-4-hydroxy-3-oxo-3,4-dihydro-2H-1,4-benzoxazin-2-yl beta-D-glucopyranoside = S-Adenosyl-homocysteine + H+ + 4-O-met-DIBOA-Glc
